Ortholog: Alphabaculovirus major envelope glycoprotein
KEGG ortholog K24587
Symbol: GP64
